Reaction: aclacinomycin A [side 1] + H(+) [side 2] + ADP [side 2] + phosphate [side 2] = aclacinomycin A [side 2] + ATP [side 2] + H2O [side 2]
Mass and charge balanced. Transport between compartments.
Compounds:
- aclacinomycin A (MNXM10562; chebi:77980), C42H53NO15, charge 0, SMILES CC[C@@]1(O)C[C@H](O[C@H]2C[C@H]([NH+](C)C)[C@H](O[C@H]3C[C@H](O)[C@H](O[C@H]4CCC(=O)[C@H](C)O4)[C@H](C)O3)[C@H](C)O2)C2=C(C=C3C(=O)C4=C(C(=O)C3=C2[O-])C(O)=CC=C4)[C@H]1C(=O)OC
- H(+) (MNXM1; mnx:PROTON), H, charge 1, SMILES [H+]
- ADP (MNXM40333; chebi:456216), C10H12N5O10P2, charge -3, SMILES NC1=NC=NC2=C1N=CN2[C@@H]1O[C@H](COP(=O)([O-])OP(=O)([O-])[O-])[C@@H](O)[C@H]1O
- phosphate (MNXM9; chebi:43474), HO4P, charge -2, SMILES [H]OP(=O)([O-])[O-]
- ATP (MNXM3; chebi:30616), C10H12N5O13P3, charge -4, SMILES NC1=NC=NC2=C1N=CN2[C@@H]1O[C@H](COP(=O)([O-])OP(=O)([O-])OP(=O)([O-])[O-])[C@@H](O)[C@H]1O
- H2O (WATER; mnx:WATER), H2O, charge 0, SMILES [H]O[H]

The same reaction in each source database:
- ModelSEED: H2O [inside] + ATP [inside] + Aclacinomycin A [inside] = ADP [inside] + Phosphate [inside] + H+ [inside] + Aclacinomycin A [outside]

Names: xenobiotic-transporting ATPase; 3.6.3.44-RXN.ce.metaexp.CPD-12960_CPD-12960; ATP phosphohydrolase (steroid-exporting); ATP phosphohydrolase (xenobiotic-exporting); MDR protein; P-glycoprotein; PDR protein; multidrug-resistance protein; pleiotropic-drug-resistance protein; steroid-transporting ATPase
EC numbers: 3.6.3.44 (Transferred entry: 7.6.2.2)
Source identifiers: ModelSEED rxn18729
MetaNetX MNXR175032
